FUT1 (Homo sapiens): relations recorded in KEGG
These relations were computed from reaction records, so a cited paper may support only one of the underlying steps.

FUT1 catalyses a step that follows the step catalysed by POFUT1.
FUT1 catalyses a step that precedes the step catalysed by POFUT1.